# [protein]-arginine 3-hydroxylase
EC 1.14.11.73
Class: Oxidoreductases > Acting on paired donors, with incorporation or reduction of molecular oxygen > With 2-oxoglutarate as one donor, and incorporation of one atom of oxygen into each donor
Systematic name: [protein]-L-arginine,2-oxoglutarate:oxygen oxidoreductase (3R-hydroxylating)
Also called: JMJD5 (gene name)

## Reaction
  [protein]-L-arginine + 2-oxoglutarate + O2 = [protein]-(3R)-3-hydroxy-L-arginine + succinate + CO2

## Reactions in KEGG
  Protein-L-arginine + 2-Oxoglutarate + Oxygen <=> [Protein]-(3R)-3-hydroxy-L-arginine + Succinate + CO2 (R12645)

## Substrates
  protein-L-arginine; 2-oxoglutarate; O2

## Products
  [protein]-(3R)-3-hydroxy-L-arginine; succinate; CO2

## Comment
  The enzyme, characterized from humans, catalyses the stereoselective formation of the (2S,3R)-hydroxy-L-arginine stereoisomer. So far the enzyme has been shown to act on two substrates - the 40S ribosomal protein S6 (RPS6), which is hydroxylated at R137, and, at a lower activity, RCCD1, a protein involved in chromatin stability, which is hydroxylated at R141. Even though the same stereoisomer is produced by the bacterial EC 1.14.11.47, [50S ribosomal protein L16]-arginine 3-hydroxylase, the two enzymes do not exhibit any cross-reactivity on their respective ribosomal protein substrates.

## Orthologs
  [protein]-arginine 3-hydroxylase / protease (KDM8, JMJD5, K10277): human KDM8

## History
  EC 1.14.11.73 created 2020

## References
  Wilkins SE et al. JMJD5 is a human arginyl C-3 hydroxylase. Nat Commun 9:1180 (2018) PMID:29563586
